EC 1.1.1.263: 1,5-anhydro-D-fructose reductase (BRENDA)
Synonyms: 1,4-AF-reductase, AF reductase, AFR, AKR1E1, More, NADP(H)-dependent 1,5-anhydro-D-fructose reductase, NADP-1,5-anhydro-D-fructose reductase, NADPH dependent 1,5-anhydro-D-fructose reductase, NADPH-dependent anhydrofructose reductase, NADPH-dependent monomeric reductase
KEGG pathways: Biosynthesis of secondary metabolites; Glycolysis / Gluconeogenesis; Microbial metabolism in diverse environments; Pyruvate metabolism
MetaCyc pathways: 1,5-anhydrofructose degradation

Sakuma, M.; Kametani, S.; Akanuma, H. Purification and some properties of a hepatic NADPH-dependent reductase that specifically acts on 1,5-anhydro-D-fructose (1998), J. Biochem., 123, 189-193.
Organisms: Rattus sp., Sus scrofa
Protein: porcine [Sus scrofa]
Natural substrates and products: 1,5-anhydro-D-fructose + NADPH => 1,5-anhydro-D-glucitol + NADP+ (best substrate, only poorly active with NADH) [Sus scrofa]
Substrates and products: 2,3-butanedione + NADPH -> hydroxybutanone + NADP+ (50% of the activity compared to the natural substrate) [Sus scrofa]; acetaldehyde + NADPH + H+ -> ethanol + NADP+ (very low activity) [Sus scrofa]; formaldehyde + NADPH -> methanol + NADP+ (low activity) [Sus scrofa]; glucosone + NADPH -> ? + NADP+ (very low activity) [Sus scrofa]; glucuronic acid + NADPH -> ? + NADP+ (low activity) [Sus scrofa]; pyridine-3-aldehyde + NADPH -> pyridine-3-ol + NADP+ (good substrate) [Sus scrofa]
Cofactors: NADPH [Rattus sp.]; NADPH (can not replaced by NADH) [Sus scrofa]
Inhibitors (-): 1,5-anhydro-D-glucitol (2.3% inhibition at 100 mM) [Sus scrofa]; 2-mercaptoethanol (2.3% inhibition at 1 mM) [Sus scrofa]; ascorbic acid (30% inhibition at 1 mM) [Sus scrofa]; Barbital (15% inhibition at 1 mM) [Sus scrofa]; D-glucose (2.6% inhibition at 100 mM) [Sus scrofa]; D-glucose-1-phosphate (25.5% inhibition at 50 mM) [Sus scrofa]; D-Glucose-6-phosphate (2% inhibition at 50 mM) [Sus scrofa]; EDTA (59% inhibition at 10 mM) [Sus scrofa]; iodoacetamide (41% inhibition at 1 mM) [Sus scrofa]; iodoacetic acid (27% inhibition at 1 mM) [Sus scrofa]; p-chloromercuribenzoic acid (79% inhibition at 0.1 mM, partially reversed by 0.1 mM 2-mercaptoethanol) [Sus scrofa]; Phenobarbital (22% inhibition at 1 mM) [Sus scrofa]
KM: 0.44 mM for 1,5-Anhydro-D-fructose [Sus scrofa]
kcat: 8.7 s-1 for 1,5-Anhydro-D-fructose [Sus scrofa]
Specific activity: 1.16 µmol/min/mg [Sus scrofa]
Source tissue: liver [Sus scrofa]; liver (higher activity compared to the porcine liver enzyme) [Rattus sp.]
Subunits: monomer (1 * 38000, SDS-PAGE) [Sus scrofa]
Molecular weight: 35000 Da (gel filtration) [Sus scrofa]; 38000 Da (1 * 38000, SDS-PAGE) [Sus scrofa]
pH optimum: 7 [Sus scrofa]
Temperature optimum: 37 °C [Sus scrofa]
Thermal stability: 45 °C (decreasing activity above) [Sus scrofa]
Storage: 4°C, 20 mM sodium phosphate, pH 7.0, one month [Sus scrofa]
Purification: to homogeneity, chromatography techniques [Sus scrofa]

Konishi, Y.; Hashima, K.; Kishida, K. Increases in 1,5-anhydroglucitol levels in germinating amaranth seeds and in ripening banana (2000), Biosci. Biotechnol. Biochem., 64, 2462-2465.
Organisms: Amaranthus hypochondriacus, Musa acuminata
Protein: amaranth [Amaranthus hypochondriacus]; banana [Musa acuminata]
Natural substrates and products: 1,5-anhydro-D-fructose + NADPH -> 1,5-anhydro-D-glucitol + NADP+ [Amaranthus hypochondriacus, Musa acuminata]
Cofactors: NADPH (can not replaced by NADH) [Amaranthus hypochondriacus, Musa acuminata]
Source tissue: pulp [Musa acuminata]; seed [Amaranthus hypochondriacus]
pH optimum: 7 [Amaranthus hypochondriacus, Musa acuminata]
Temperature optimum: 50 °C [Amaranthus hypochondriacus, Musa acuminata]

Kuehn, A.; Yu, S.; Giffhorn, F. Catabolism of 1,5-anhydro-D-fructose in Sinorhizobium morelense S-30.7.5: discovery, characterization, and overexpression of a new 1,5-anhydro-D-fructose reductase and its application in sugar analysis and rare sugar synthesis (2006), Appl. Environ. Microbiol., 72, 1248-1257.
Organisms: Ensifer adhaerens, Ensifer adhaerens S-30.7.5
Substrates and products: 1,5-anhydro-D-fructose + NADP+ <=> 1,5-anhydro-D-mannitol + NADPH [Ensifer adhaerens, Ensifer adhaerens S-30.7.5]; 1,5-anhydro-D-glucitol + NADPH -> ? + NADP+ [Ensifer adhaerens, Ensifer adhaerens S-30.7.5]; 1,5-anhydro-D-mannitol + NADPH -> ? + NADP+ [Ensifer adhaerens, Ensifer adhaerens S-30.7.5]; 3-keto-1,5-anhydro-D-fructose + NADP+ -> 1,5-anhydro-D-mannitol + NADPH [Ensifer adhaerens, Ensifer adhaerens S-30.7.5]; 6-deoxy-D-glucosone + NADP+ -> 6-deoxy-D-mannose + NADPH [Ensifer adhaerens, Ensifer adhaerens S-30.7.5]; ascopyrone P + NADP+ -> ? + NADPH [Ensifer adhaerens]; D-allosone + NADP+ -> D-altrose + NADPH [Ensifer adhaerens]; D-galactosone + NADP+ -> D-talose + NADPH [Ensifer adhaerens]; D-glucosone + NADP+ -> D-mannose + NADPH [Ensifer adhaerens]; D-xylosone + NADP+ -> D-lyxose + NADPH [Ensifer adhaerens]
Cofactors: NADPH [Ensifer adhaerens]
Metals and ions: activity of AFR was not influenced by NaCl, KCl, MgCl2, CaCl2, MnCl2, FeCl3, and ZnCl2, 1 mM each [Ensifer adhaerens]
Activators (+): activity of AFR is not influenced by 1 mM EDTA [Ensifer adhaerens]
Inhibitors (-): activity of AFR was not influenced by 1 mM EDTA or by any of the given metal salts NaCl, KCl, MgCl2, CaCl2, MnCl2, FeCl3, and ZnCl2, 1 mM each [Ensifer adhaerens]
KM: 0.2 mM for NADPH [Ensifer adhaerens]; 8.4 mM for 1,5-Anhydro-D-fructose [Ensifer adhaerens]; 11 mM for D-glucosone [Ensifer adhaerens]
kcat: 63.2 s-1 for D-glucosone [Ensifer adhaerens]; 286.7 s-1 for 1,5-Anhydro-D-fructose [Ensifer adhaerens]; 1300 s-1 for 1,5-Anhydro-D-fructose [Ensifer adhaerens]
Specific activity: AFR of S. morelense S-30.7.5 was inactive toward pyridine-3-aldehyde, 2,3-butanedione, glucuronic acid, acetaldehyde, and formaldehyde [Ensifer adhaerens]; 0.01 µmol/min/mg (1,5-anhydro-D-glucitol as substrate) [Ensifer adhaerens]; 0.06 µmol/min/mg (1,5-anhydro-D-mannitol as substrate) [Ensifer adhaerens]; 6.5 µmol/min/mg (in crude cell extract) [Ensifer adhaerens]; 21 µmol/min/mg (ascopyrone as substrate) [Ensifer adhaerens]; 21 µmol/min/mg (D-galactosone as substrate) [Ensifer adhaerens]; 53 µmol/min/mg (D-allosone as substrate) [Ensifer adhaerens]; 88 µmol/min/mg (D-xylosone as substrate) [Ensifer adhaerens]; 118 µmol/min/mg (6-deoxy-D-glucosone as substrate) [Ensifer adhaerens]; 118 µmol/min/mg (D-glucosone as substrate) [Ensifer adhaerens]; 191 µmol/min/mg (3-keto-1,5-anhydro-D-fructose as substrate) [Ensifer adhaerens]; 488.9 µmol/min/mg (after 75 fold purification) [Ensifer adhaerens]; 530 µmol/min/mg (1,5-anhydro-D-fructose as substrate) [Ensifer adhaerens]
Subunits: monomer (1 * 35100, MALDI-TOF-MS) [Ensifer adhaerens]
Molecular weight: 35100 Da (MALDI-TOF-MS) [Ensifer adhaerens]; 38200 Da (gel filtration) [Ensifer adhaerens]; 40000 Da (SDS-PAGE) [Ensifer adhaerens]
pI: 4.3 [Ensifer adhaerens]
pH stability: 5.2-8.8 (at 30°C the highest activity of AFR is measured in 100 mM Bistris-HCl at pH 6.5, with 50% remaining activity at pH 5.2 (in citrate buffer) and pH 8.8 (in Tris-HCl buffer)) [Ensifer adhaerens]
Stability: the highest activity of AFR is measured at 30°C in 100 mM Bistris-HCl at pH 6.5, with 50% remaining activity at pH 5.2 (in citrate buffer) and pH 8.8 (in Tris-HCl buffer) [Ensifer adhaerens]
Storage: -20°C, 50 days, 50% loss of activity [Ensifer adhaerens]; 0°C, 50 days, 50% loss of activity [Ensifer adhaerens]
Cloning: expressed in Escherichia coli [Ensifer adhaerens]
Purification: Q-Sepharose HP column chromatography, Superdex 200 HR10 30 column chromatography and Red Sepharose CL-6B chromatography [Ensifer adhaerens]
Names used: AFR [Ensifer adhaerens]; NADPH-dependent monomeric reductase [Ensifer adhaerens]

Dambe, T.R.; Kuehn, A.M.; Brossette, T.; Giffhorn, F.; Scheidig, A.J. Crystal structure of NADP(H)-dependent 1,5-anhydro-D-fructose reductase from Sinorhizobium morelense at 2.2 A resolution: construction of a NADH-accepting mutant and its application in rare sugar synthesis (2006), Biochemistry, 45, 10030-10042.
Organisms: Ensifer adhaerens, Ensifer adhaerens S-30.7.5
Substrates and products: 1,5-anhydro-D-fructose + NADH -> 1,5-anhydro-D-mannitol + NAD+ [Ensifer adhaerens, Ensifer adhaerens S-30.7.5]; 1,5-anhydro-D-fructose + NADPH => 1,5-anhydro-D-mannitol + NADP+ [Ensifer adhaerens, Ensifer adhaerens S-30.7.5]
Cofactors: NAD(P)H [Ensifer adhaerens]
KM: 0.02 mM for NADPH (mutant A13G in the presence of 1,5-anhydro-D-fructose) [Ensifer adhaerens]; 0.06 mM for NADPH (mutant G206I in the presence of 1,5-anhydro-D-fructose) [Ensifer adhaerens]; 0.06 mM for NADPH (recombinant wild type enzyme in the presence of 1,5-anhydro-D-fructose) [Ensifer adhaerens]; 0.1 mM for NADPH (native wild type enzyme in the presence of 1,5-anhydro-D-fructose) [Ensifer adhaerens]; 0.2 mM for NADPH (mutant K94G in the presence of 1,5-anhydro-D-fructose) [Ensifer adhaerens]; 0.27 mM for NADPH (mutant S10G in the presence of 1,5-anhydro-D-fructose) [Ensifer adhaerens]; 0.38 mM for NADPH (mutant A13G/S10G in the presence of 1,5-anhydro-D-fructose) [Ensifer adhaerens]; 1 mM for NADPH (mutant A13G/S33D in the presence of 1,5-anhydro-D-fructose) [Ensifer adhaerens]; 1.1 mM for NADH (mutant A13G in the presence of 1,5-anhydro-D-fructose) [Ensifer adhaerens]; 1.1 mM for NADH (mutant A13G/S33D in the presence of 1,5-anhydro-D-fructose) [Ensifer adhaerens]; 1.2 mM for NADH (mutant A13G/S10G in the presence of 1,5-anhydro-D-fructose) [Ensifer adhaerens]; 3.2 mM for 1,5-Anhydro-D-fructose (mutant A13G/S33D in the presence of NADH) [Ensifer adhaerens]; 3.5 mM for 1,5-Anhydro-D-fructose (mutant S10G in the presence of NADPH) [Ensifer adhaerens]; 6.4 mM for 1,5-Anhydro-D-fructose (recombinant wild type enzyme in the presence of NADPH) [Ensifer adhaerens]; 7.1 mM for 1,5-Anhydro-D-fructose (mutant A13G/S10Gin the presence of NADPH) [Ensifer adhaerens]; 8.3 mM for 1,5-Anhydro-D-fructose (mutant G206I in the presence of NADPH) [Ensifer adhaerens]; 8.3 mM for 1,5-Anhydro-D-fructose (native wild type enzyme in the presence of NADPH) [Ensifer adhaerens]; 8.5 mM for 1,5-Anhydro-D-fructose (mutant A13G in the presence of NADPH) [Ensifer adhaerens]; 8.9 mM for 1,5-Anhydro-D-fructose (mutant H108A in the presence of NADPH) [Ensifer adhaerens]; 11.1 mM for 1,5-Anhydro-D-fructose (mutant A13G in the presence of NADH) [Ensifer adhaerens]; 20.2 mM for 1,5-Anhydro-D-fructose (mutant A13G/S33D in the presence of NADPH) [Ensifer adhaerens]; 22.5 mM for 1,5-Anhydro-D-fructose (mutant K94G in the presence of NADPH) [Ensifer adhaerens]; 39 mM for 1,5-Anhydro-D-fructose (mutant A13G/S10G in the presence of NADH) [Ensifer adhaerens]; 49 mM for 1,5-Anhydro-D-fructose (mutant D176A in the presence of NADPH) [Ensifer adhaerens]
kcat: 1.3 s-1 for 1,5-Anhydro-D-fructose (mutant D176A in the presence of NADPH) [Ensifer adhaerens]; 3.7 s-1 for 1,5-Anhydro-D-fructose (mutant H108A in the presence of NADPH) [Ensifer adhaerens]; 4.2 s-1 for 1,5-Anhydro-D-fructose (mutant K94G in the presence of NADPH) [Ensifer adhaerens]; 5.5 s-1 for 1,5-Anhydro-D-fructose (mutant A13G/S10G in the presence of NADH) [Ensifer adhaerens]; 6.3 s-1 for 1,5-Anhydro-D-fructose (mutant A13G/S33D in the presence of NADPH) [Ensifer adhaerens]; 12.4 s-1 for 1,5-Anhydro-D-fructose (mutant A13G in the presence of NADH) [Ensifer adhaerens]; 13.5 s-1 for 1,5-Anhydro-D-fructose (mutant S33D in the presence of NADH) [Ensifer adhaerens]; 119 s-1 for 1,5-Anhydro-D-fructose (mutant S10G in the presence of NADPH) [Ensifer adhaerens]; 145 s-1 for 1,5-Anhydro-D-fructose (recombinant wild type enzyme in the presence of NADPH) [Ensifer adhaerens]; 156 s-1 for 1,5-Anhydro-D-fructose (mutant G206I in the presence of NADPH) [Ensifer adhaerens]; 216 s-1 for 1,5-Anhydro-D-fructose (native wild type enzyme in the presence of NADPH) [Ensifer adhaerens]; 369 s-1 for 1,5-Anhydro-D-fructose (mutant A13G/S10Gin the presence of NADPH) [Ensifer adhaerens]; 405 s-1 for 1,5-Anhydro-D-fructose (mutant A13G in the presence of NADPH) [Ensifer adhaerens]
Variants: A13G (decreased activity) [Ensifer adhaerens]; A13G/S10G (decreased activity) [Ensifer adhaerens]; A13G/S33D (increased activity) [Ensifer adhaerens]; D176A (decreased activity) [Ensifer adhaerens]; G206I (decreased activity) [Ensifer adhaerens]; H180A (decreased activity) [Ensifer adhaerens]; K94G (decreased activity) [Ensifer adhaerens]; S10G (increased activity) [Ensifer adhaerens]; S33D (decreased activity) [Ensifer adhaerens]
Crystal structure: hanging-drop vapour diffusion [Ensifer adhaerens]
Cloning: expressed in Escherichia coli [Ensifer adhaerens]
Purification: gel filtration [Ensifer adhaerens]
Names used: 1,4-AF-reductase [Ensifer adhaerens]; AFR [Ensifer adhaerens]; NADP(H)-dependent 1,5-anhydro-D-fructose reductase [Ensifer adhaerens]; NADPH-dependent anhydrofructose reductase [Ensifer adhaerens]

Sakuma, M.; Kubota, S. Mouse AKR1E1 is an ortholog of pig liver NADPH dependent 1,5-anhydro-D-fructose reductase (2008), Biosci. Biotechnol. Biochem., 72, 872-876.
Organisms: Mus musculus
Natural substrates and products: 1,5-anhydro-D-fructose + NADPH -> 1,5-anhydro-D-glucitol + NADP+
Substrates and products: 1,5-anhydro-D-fructose + NADPH -> 1,5-anhydro-D-glucitol + NADP+ (preferred substrate); 2,3-butanedione + NADPH -> ? (76.4% of the activity with 1,5-anhydro-D-fructose); 9,10-phenanthrenequinone + NADPH -> ? (18% of the activity with 1,5-anhydro-D-fructose); substrate specificities of the recombinant enzyme for carbonyl compounds, overview
Cofactors: NADP+ (dependent on); NADPH (dependent on)
KM: 1.02 mM for 1,5-Anhydro-D-fructose (pH 7.0, 37°C, recombinant enzyme)
Specific activity: 3.01 µmol/min/mg (purified recombinant enzyme)
Subunits: x * 34000, about, SDS-PAGE
Molecular weight: 34000 Da (x * 34000, about, SDS-PAGE)
pH optimum: 7 (assay at)
Temperature optimum: 37 °C (assay at)
Cloning: DNA and amino acid sequence determination and analysis, sequence comparisons, expression in Escherichia coli strain BL21(DE3)
Purification: recombinant enzyme 17.4fold from Escherichia coli strain BL21(DE3) by anion exchange and adsorption chromatography, and gel filtration
Names used: AKR1E1; the enzyme belongs to the aldo-keto reductase family 1; NADPH dependent 1,5-anhydro-D-fructose reductase

Schu, M.; Faust, A.; Stosik, B.; Kohring, G.W.; Giffhorn, F.; Scheidig, A.J. The structure of substrate-free 1,5-anhydro-D-fructose reductase from Sinorhizobium meliloti 1021 reveals an open enzyme conformation (2013), Acta Crystallogr. Sect. F, 69, 844-849.
Organisms: Sinorhizobium meliloti
Protein: afr (Q92KZ3)
Crystal structure: to 1.93 A resolution. The structure displays an empty substrate-binding site in an open conformation reflecting the enzyme state shortly after the release of product, presumably with bound oxidized cofactor NADP+. Amino-acid residues Lys94, His151, Trp162, Arg163, Asp176 and His180 are involved in substrate binding, catalysis or product release. The side chain of Lys94 seems to function as a molecular switch
Cloning: expression in Escherichia coli